Organism: Saccharomyces cerevisiae S288C
Source: Saccharomyces Genome Database

Targets (1):
- INM1 (YHR046C), inositol monophosphate 1-phosphatase INM1: chromatin immunoprecipitation-qPCR, cellular response to inositol

Regulator: ESA1
Regulator gene: YOR244W, NuA4 histone acetyltransferase complex catalytic subunit ESA1
